Subunit: AGTR2
Organism: Homo sapiens

Complexes listed under this subunit:
AGTR2 x2 [PDB; PDB:5unh, PDB:5unf, PDB:7jni]